NGF FLIPs TrkA onto the death TRAIL in neuroblastoma cells.
NGF FLIPs TrkA onto the death TRAIL in neuroblastoma cells. P Ruggeri, et al. Cell Death Dis. 2016 Mar;7(3):e2139. PMC4823950, F1

(a) Representation of the TRAIL-resistant phenotype exhibited by TrkA SH-SY5Y NB cells in the absence of NGF, demonstrating cFLIP-mediated inhibition of TRAIL-induced pro-caspase-8 activation, absence of Bid cleavage, maintenance of mitochondrial integrity and optimised X-linked inhibitor of apoptosis (XIAP)-mediated blockage of pro-caspase-9 and pro-caspase-3 activation, combining to result in TRAIL resistance. (b) Representation of NGF sensitisation of TRAIL-resistant TrkA SH-SY5Y NB cells to TRAIL-induced apoptosis, demonstrating cFLIP sequestration by NGF-activated TrkA, TRAIL-induced activation of pro-caspase-8 and subsequent Bid cleavage (tBid), tBid induction of mitochondrial outer membrane permeabilisation, subsequent release to the cytoplasm of mitochondrial components (Omi/Smac/Cyto c), leading to compromised XIAP function, facilitating cytochrome c-mediated activation of pro-caspase-9 and pro-caspase-3, resulting in the induction of type II apoptosis through the intrinsic mitochondrial pathway. NGF stimulation of Mcl-1 expression through NF-κB, responsible for the eventual blockage of the temporary NGF-sensitisation response, and relief of this blockage by Mcl-1 siRNA and dominant negative dn-NF-κB are also shown

Possible Homo sapiens genes, matched automatically to the figure's text: NGF, MCL1, FADD, BID, XIAP, CASP3, CASP9
